7-cyano-7-deazaguanine biosynthesis in Leptospira interrogans serogroup Icterohaemorrhagiae serovar Lai (strain 56601)

Class: Purine metabolism

Member: 7-cyano-7-deazaguanine synthase, gene queC (LA_0333), UniProt Q8F964, EC 6.3.4.20
  7-carboxy-7-carbaguanine + NH4(+) + 2 ATP => 7-cyano-7-carbaguanine + 2 AMP + 2 diphosphate + 2 H(+) [RHEA:27982]
  7-carboxy-7-carbaguanine + ATP + H(+) => 7-carboxyadenylyl-7-carbaguanine + diphosphate [RHEA:85175]
  7-carboxyadenylyl-7-carbaguanine + NH4(+) => 7-amido-7-carbaguanine + AMP + 2 H(+) [RHEA:85179]
  7-amido-7-carbaguanine + ATP => 7-iminomethyladenylyl-7-carbaguanine + diphosphate [RHEA:85183]
  7-iminomethyladenylyl-7-carbaguanine => 7-cyano-7-carbaguanine + AMP + H(+) [RHEA:85187]
  Cofactors: Zn(2+)
  Evidence for the pathway: by sequence model
Member: 7-carboxy-7-deazaguanine synthase, gene queE (LA_4037), UniProt Q8EZ24, EC 4.3.99.3
  6-carboxy-5,6,7,8-tetrahydropterin + H(+) = 7-carboxy-7-carbaguanine + NH4(+) [RHEA:27974]
  Cofactors: [4Fe-4S] cluster, S-adenosyl-L-methionine, Mg(2+)
  Function: Catalyzes the complex heterocyclic radical-mediated conversion of 6-carboxy-5,6,7,8-tetrahydropterin (CPH4) to 7-carboxy-7-deazaguanine (CDG), a step common to the biosynthetic pathways of all 7-deazapurine-containing compounds.
  Evidence for the pathway: by sequence model
